Pathway: Polyol metabolism
Organism: Bacillus subtilis (strain 168)

Class: Polyol metabolism

Member: scyllo-inositol 2-dehydrogenase (NAD(+)), gene iolX (BSU10850), UniProt P40332, EC 1.1.1.370
  scyllo-inositol + NAD(+) = scyllo-inosose + NADH + H(+) [RHEA:17613] PMID:20133360
  Function: Catalyzes the reversible NAD(+)-dependent oxidation of scyllo-inositol (SI) to 2,4,6/3,5-pentahydroxycyclohexanone (scyllo-inosose or SIS). Is required for SI catabolism that allows B.subtilis to utilize SI as the sole carbon source for growth. Cannot use NADP(+) instead of NAD(+).
  Evidence for the pathway: experimental (PMID:20133360)
